Curated chemical-gene interactions, Comparative Toxicogenomics Database
Organism: Chrysemys picta

Interactions in context:
- the compound inhibits the reaction [[6-fluorotestosterone co-treated with Norgestrel] binds to and results in increased activity of AR protein] (PMID 33049310)
- the compound binds to and results in increased activity of ESR1 protein (PMID 33049310)
- the compound binds to and results in increased activity of THRA protein (PMID 33049310)

Compound: fludioxonil (MeSH C108339)
